Left side:
- a neolactoside IV(3)-alpha-NeuGc-nLc4Cer [α-N-glycoloylneuraminosyl-(2→3)-β-D-galactosyl-(1→4)-N-acetyl-β-D-glucosaminyl-(1→3)-β-D-galactosyl-(1→4)-β-D-glucosyl-(1↔1')-ceramide(1−)]: CHEBI:82951; formula C41H66N3O32R2, charge -1; SMILES *C(=O)N[C@@H](CO[C@@H]1O[C@H](CO)[C@@H](O[C@@H]2O[C@H](CO)[C@H](O)[C@H](O[C@@H]3O[C@H](CO)[C@@H](O[C@@H]4O[C@H](CO)[C@H](O)[C@H](O[C@]5(C(=O)[O-])C[C@H](O)[C@@H](NC(=O)CO)[C@H]([C@H](O)[C@H](O)CO)O5)[C@H]4O)[C@H](O)[C@H]3NC(C)=O)[C@H]2O)[C@H](O)[C@H]1O)[C@@H](*)O
- UDP-N-acetyl-alpha-D-galactosamine [UDP-N-acetyl-α-D-galactosamine(2−)]: CHEBI:67138; formula C17H25N3O17P2, charge -2; SMILES CC(=O)N[C@H]1[C@@H](OP(=O)([O-])OP(=O)([O-])OC[C@H]2O[C@@H](n3ccc(=O)[nH]c3=O)[C@H](O)[C@@H]2O)O[C@H](CO)[C@H](O)[C@@H]1O
Right side:
- a neolactoside IV(4)-beta-GalNAc-IV(3)-alpha-NeuGc-nLc4Cer [N-acetyl-β-D-galactosaminyl-(1→4)-[α-N-glycoloylneuraminosyl-(2→3)]-β-D-galactosyl-(1→4)-N-acetyl-β-D-glucosaminyl-(1→3)-β-D-galactosyl-(1→4)-β-D-glucosyl-(1↔1')-ceramide(1−)]: CHEBI:82950; formula C49H79N4O37R2, charge -1; SMILES *C(=O)N[C@@H](CO[C@@H]1O[C@H](CO)[C@@H](O[C@@H]2O[C@H](CO)[C@H](O)[C@H](O[C@@H]3O[C@H](CO)[C@@H](O[C@@H]4O[C@H](CO)[C@H](O[C@@H]5O[C@H](CO)[C@H](O)[C@H](O)[C@H]5NC(C)=O)[C@H](O[C@]5(C(=O)[O-])C[C@H](O)[C@@H](NC(=O)CO)[C@H]([C@H](O)[C@H](O)CO)O5)[C@H]4O)[C@H](O)[C@H]3NC(C)=O)[C@H]2O)[C@H](O)[C@H]1O)[C@@H](*)O
- UDP [UDP(3−)]: CHEBI:58223; formula C9H11N2O12P2, charge -3; SMILES O=c1ccn([C@@H]2O[C@H](COP(=O)([O-])OP(=O)([O-])[O-])[C@@H](O)[C@H]2O)c(=O)[nH]1
- H(+) [hydron]: CHEBI:15378; formula H, charge 1; SMILES [H+]
Reaction SMILES (left to right): *C(=O)N[C@@H](CO[C@@H]1O[C@H](CO)[C@@H](O[C@@H]2O[C@H](CO)[C@H](O)[C@H](O[C@@H]3O[C@H](CO)[C@@H](O[C@@H]4O[C@H](CO)[C@H](O)[C@H](O[C@]5(C(=O)[O-])C[C@H](O)[C@@H](NC(=O)CO)[C@]([H])([C@H](O)[C@H](O)CO)O5)[C@H]4O)[C@H](O)[C@H]3NC(C)=O)[C@H]2O)[C@H](O)[C@H]1O)[C@@H](*)O.CC(=O)N[C@H]1[C@@H](OP(=O)([O-])OP(=O)([O-])OC[C@H]2O[C@@H](N3C=CC(=O)NC3=O)[C@H](O)[C@@H]2O)O[C@H](CO)[C@H](O)[C@@H]1O>>*C(=O)N[C@@H](CO[C@@H]1O[C@H](CO)[C@@H](O[C@@H]2O[C@H](CO)[C@H](O)[C@H](O[C@@H]3O[C@H](CO)[C@@H](O[C@@H]4O[C@H](CO)[C@H](O[C@@H]5O[C@H](CO)[C@H](O)[C@H](O)[C@H]5NC(C)=O)[C@H](O[C@]5(C(=O)[O-])C[C@H](O)[C@@H](NC(=O)CO)[C@]([H])([C@H](O)[C@H](O)CO)O5)[C@H]4O)[C@H](O)[C@H]3NC(C)=O)[C@H]2O)[C@H](O)[C@H]1O)[C@@H](*)O.O=C1C=CN([C@@H]2O[C@H](COP(=O)([O-])OP(=O)([O-])[O-])[C@@H](O)[C@H]2O)C(=O)N1.[H+]
Status: approved, chemically balanced.

Enzymes curated in Swiss-Prot (3 proteins, 3 organisms):
- Rattus norvegicus (Rat): B4galnt1, Beta-1,4 N-acetylgalactosaminyltransferase 1 (Q10468; physiological direction left-to-right; experimental; PMID:7980468)
- Homo sapiens (Human): B4GALNT1, Beta-1,4 N-acetylgalactosaminyltransferase 1 (Q00973; physiological direction left-to-right; by similarity)
- Mus musculus (Mouse): B4galnt1, Beta-1,4 N-acetylgalactosaminyltransferase 1 (Q09200; physiological direction left-to-right; by similarity)

Literature: PMID:7980468

These participants make up RHEA:43300: a neolactoside IV(3)-alpha-NeuGc-nLc4Cer + UDP-N-acetyl-alpha-D-galactosamine = a neolactoside IV(4)-beta-GalNAc-IV(3)-alpha-NeuGc-nLc4Cer + UDP + H(+)
General form of 1 reaction(s):
- a neolactoside IV(3)-alpha-NeuGc-nLc4Cer(d18:1(4E)) + UDP-N-acetyl-alpha-D-galactosamine = a neolactoside IV(4)-beta-GalNAc-IV(3)-alpha-NeuGc-nLc4Cer(d18:1(4E)) + UDP + H(+) (RHEA:77719)
